Equation: (R)-mevalonate + 2 NAD(+) + CoA = (3S)-3-hydroxy-3-methylglutaryl-CoA + 2 NADH + 2 H(+)
Participants:
- (R)-mevalonate: CHEBI:36464; formula C6H11O4, charge -1; SMILES C[C@@](O)(CCO)CC(=O)[O-]
- CoA [coenzyme A(4−)]: CHEBI:57287; formula C21H32N7O16P3S, charge -4; SMILES CC(C)(COP(=O)([O-])OP(=O)([O-])OC[C@H]1O[C@@H](n2cnc3c(N)ncnc32)[C@H](O)[C@@H]1OP(=O)([O-])[O-])[C@@H](O)C(=O)NCCC(=O)NCCS
- 2 x NAD(+) [NAD(1−)]: CHEBI:57540; formula C21H26N7O14P2, charge -1; SMILES NC(=O)c1ccc[n+]([C@@H]2O[C@H](COP(=O)([O-])OP(=O)([O-])OC[C@H]3O[C@@H](n4cnc5c(N)ncnc54)[C@H](O)[C@@H]3O)[C@@H](O)[C@H]2O)c1
- (3S)-3-hydroxy-3-methylglutaryl-CoA [(3S)-3-hydroxy-3-methylglutaryl-CoA(5−)]: CHEBI:43074; formula C27H39N7O20P3S, charge -5; SMILES CC(C)(COP(=O)([O-])OP(=O)([O-])OC[C@H]1O[C@@H](n2cnc3c(N)ncnc32)[C@H](O)[C@@H]1OP(=O)([O-])[O-])[C@@H](O)C(=O)NCCC(=O)NCCSC(=O)C[C@@](C)(O)CC(=O)[O-]
- 2 x NADH [NADH(2−)]: CHEBI:57945; formula C21H27N7O14P2, charge -2; SMILES NC(=O)C1=CN([C@@H]2O[C@H](COP(=O)([O-])OP(=O)([O-])OC[C@H]3O[C@@H](n4cnc5c(N)ncnc54)[C@H](O)[C@@H]3O)[C@@H](O)[C@H]2O)C=CC1
- 2 x H(+) [hydron]: CHEBI:15378; formula H, charge 1; SMILES [H+]
Reaction SMILES (left to right): C[C@@](O)(CCO)CC(=O)[O-].NC(=O)C1=CC=C[N+]([C@@H]2O[C@H](COP(=O)([O-])OP(=O)([O-])OC[C@H]3O[C@@H](N4C=NC5=C4N=CN=C5N)[C@H](O)[C@@H]3O)[C@@H](O)[C@H]2O)=C1.NC(=O)C1=CC=C[N+]([C@@H]2O[C@H](COP(=O)([O-])OP(=O)([O-])OC[C@H]3O[C@@H](N4C=NC5=C4N=CN=C5N)[C@H](O)[C@@H]3O)[C@@H](O)[C@H]2O)=C1.CC(C)(COP(=O)([O-])OP(=O)([O-])OC[C@H]1O[C@@H](N2C=NC3=C2N=CN=C3N)[C@H](O)[C@@H]1OP(=O)([O-])[O-])[C@@H](O)C(=O)NCCC(=O)NCCS>>CC(C)(COP(=O)([O-])OP(=O)([O-])OC[C@H]1O[C@@H](N2C=NC3=C2N=CN=C3N)[C@H](O)[C@@H]1OP(=O)([O-])[O-])[C@@H](O)C(=O)NCCC(=O)NCCSC(=O)C[C@@](C)(O)CC(=O)[O-].NC(=O)C1=CN([C@@H]2O[C@H](COP(=O)([O-])OP(=O)([O-])OC[C@H]3O[C@@H](N4C=NC5=C4N=CN=C5N)[C@H](O)[C@@H]3O)[C@@H](O)[C@H]2O)C=CC1.NC(=O)C1=CN([C@@H]2O[C@H](COP(=O)([O-])OP(=O)([O-])OC[C@H]3O[C@@H](N4C=NC5=C4N=CN=C5N)[C@H](O)[C@@H]3O)[C@@H](O)[C@H]2O)C=CC1.[H+].[H+]
Status: approved, chemically balanced.

Enzymes curated in Swiss-Prot (2 proteins, 2 organisms):
- Borreliella burgdorferi (strain ATCC 35210 / DSM 4680 / CIP 102532 / B31) (Borrelia burgdorferi): BB_0685 (O51628)
- Pseudomonas mevalonii: mvaA (P13702)

Literature: PMID:15152097, PMID:9232206

Enzyme classification: EC 1.1.1.88, hydroxymethylglutaryl-CoA reductase
Gene Ontology function: GO:0140643 hydroxymethylglutaryl-CoA reductase (NADH) activity
Cross-references: MetaCyc HYDROXYMETHYLGLUTARYL-COA-REDUCTASE-RXN; KEGG R02081
Rhea entry RHEA:14833.
